A KEGG ortholog group

[Functional classification]
KEGG Orthology (KO) > Not Included in Pathway or Brite > Unclassified: signaling and cellular processes > Others

The ortholog described above: immunity protein, SdpI family
KEGG ortholog K26996
Symbol: sdpI

[Genes in model organisms]
Bacillus subtilis subsp. subtilis 168: yfhL, sdpI

[Cross-references]
COG: COG5658
TC: 9.A.32.1 9.A.32.2

[References]
Povolotsky TL et al. Defense against cannibalism: the SdpI family of bacterial immunity/signal transduction proteins. J Membr Biol 235:145-62 (2010) PMID:20563570
Ellermeier CD et al. A three-protein signaling pathway governing immunity to a bacterial cannibalism toxin. Cell 124:549-59 (2006) PMID:16469701
Lamsa A et al. The Bacillus subtilis cannibalism toxin SDP collapses the proton motive force and induces autolysis. Mol Microbiol 84:486-500 (2012) PMID:22469514
